Caption: Generic pathway for plant response to stress. The extracellular stress signal is first perceived by the membrane receptors and then activate large and complex signaling cascade intracellularly including the generation of secondary signal molecules. The stress signal can first activates phospholipase C (PLC), which hydrolyses PIP2 to generate IP3 and DAG resulting in an increase in the level of Ca2+ ions in the cytosol, which is sensed by calcium sensor. The signal cascade results into the expression of multiple stress responsive genes, the products of which can provide the stress tolerance directly or indirectly. Overall, the stress response could be coordination action of many genes, which may cross-talk with each others.
Paper: Chemical signaling under abiotic stress environment in plants. Narendra Tuteja, et al. Plant Signal Behav. 2008 Aug;3(8):525-536. PMC2634487, F1
Pathway figure: Generic pathway for plant response to stress
